# IP6K1, inositol hexakisphosphate kinase 1 (Macaca mulatta)

Lipid-related gene in the LIPID MAPS Proteome Database (LMP014268). Gene ID 705576. UniProt F7GRE2.

Map Location: chromosome:2
GO function: inositol-1,4,5-trisphosphate 3-kinase activity (IEA)
GO process: phosphatidylinositol phosphorylation (IEA)
GO component: cytoplasm (IEA); nucleolus (IEA)
Domains: Inositol polyphosphate kinase